Engineering P(3HB-co-3HV) synthesis in Halomonas bluephagenesis grown in glucose or sodium acetate or mixed carbon sources of glucose and sodium valerate
Synthesis of tunable copolymers of 3-hydroxybutyrate and 3-hydroxyvalerate by engineered Halomonas bluephagenesis and their characterizations. Shaowei Li, et al. Synth Syst Biotechnol. 2026 Jun;12(NA). PMC12702219, F1

Engineering P(3HB-co-3HV) synthesis in Halomonas bluephagenesis grown in glucose or sodium acetate or mixed carbon sources of glucose and sodium valerate.Poly(3-hydroxybutyrate-co-3-hydroxyvalerate), abbreviated as P(3HB-co-3HV) or PHBV, is synthesized from glucose or sodium acetate or glucose and sodium valerate via three different metabolic pathways. For a related carbon source, glucose or sodium acetate supplies 3HB-CoA via phaA and phaB for 3HB monomer formation in PHBV, and the sodium valerate is converted to 3HV-CoA via fadE and phaJ. For an unrelated carbon source, glucose will be converted into 3HV-CoA under the catalysis of scpA and scpB via succinyl-CoA, methyl-malonyl-CoA, and propionyl-CoA. Enzymes encoded by genes: FadA, 3-ketoacyl-CoA thiolase; FadB, enoyl-CoA hydratase; FadE, acyl-CoA dehydrogenase; PhaJTD, native enoyl-CoA-hydratase; PhaA, 3-ketothiolase; PhaB, NADH/NADPH-dependent acetoacetyl-CoA reductase; SdhE, succinate dehydrogenase assembly factor 2; ScpA, methyl-malonyl-CoA mutase; ScpB, methyl-malonyl-CoA decarboxylase; PrpC, 2-methylcitrate synthase; FadL, fatty acid transport protein; FadD, acyl-CoA synthetase; ACSAMP, the AMP-dependent acetyl-CoA synthetase; ACSADP: the ADP-dependent acetyl-CoA synthetase
